iECIAI1_1343: Glutamate metabolism
Organism: Escherichia coli IAI1
6 reactions and 10 genes.
The model file names no subsystems; reactions are grouped by the subsystem or pathway that their identifiers have in BiGG, VMH, KEGG or MetaCyc, so a group may be only a fragment of its pathway.

reaction | equation | compartment | EC | gene rule | PMID
GLUNpp: Glutaminase | L-Glutamine + H2O -> L-Glutamate + Ammonium | periplasm | 6.3.5.2, 4.3.3.6, 6.3.5.5, 1.4.7.1, 6.3.5.4, 3.5.1.2, 6.3.4.2, 1.4.1.13, 3.5.1.38 | ansB | -
GLNS: Glutamine synthetase | ATP C10H12N5O13P3 + L-Glutamate + Ammonium -> ADP C10H12N5O10P2 + L-Glutamine + H+ + Phosphate | cytosol | 6.3.1.2 | glnA or puuA | -
GLUN: Glutaminase | L-Glutamine + H2O -> L-Glutamate + Ammonium | cytosol | 6.3.5.2, 4.3.3.6, 6.3.5.5, 1.4.7.1, 6.3.5.4, 3.5.1.2, 6.3.4.2, 1.4.1.13, 3.5.1.38 | pabB or ybaS or yneH | -
GLUDC: Glutamate Decarboxylase | L-Glutamate + H+ -> 4-Aminobutanoate + CO2 | cytosol | 4.1.1.15 | gadB | -
GLUDy: Glutamate dehydrogenase (NADP) | L-Glutamate + H2O + NADP+ <-> 2-Oxoglutarate + H+ + NADPH + Ammonium | cytosol | 1.4.1.13, 1.4.1.3, 1.4.1.4 | gdhA | -
GLUSy: Glutamate synthase (NADPH) | 2-Oxoglutarate + L-Glutamine + H+ + NADPH -> 2 L-Glutamate + NADP+ | cytosol | 1.4.1.13 | gltB and gltD | -

Genes: glnA, puuA, gadB, pabB, ybaS, yneH, gdhA, ansB, gltB, gltD